8-((4-chlorophenyl)thio)cyclic-3',5'-GMP
Mus musculus, Comparative Toxicogenomics Database, MeSH C055656

8-((4-chlorophenyl)thio)cyclic-3',5'-GMP results in increased expression of protein:
- Cebpb, Fabp4, Pparg (PMID 20471953)

Interactions in context:
- 8-(4-chlorophenylthio)guanosine 3',5'-cyclic monophosphorothioate inhibits the reaction [8-((4-chlorophenyl)thio)cyclic-3',5'-GMP results in increased expression of CEBPB protein] (PMID 20471953)
- 8-(4-chlorophenylthio)guanosine 3',5'-cyclic monophosphorothioate inhibits the reaction [8-((4-chlorophenyl)thio)cyclic-3',5'-GMP results in increased expression of FABP4 protein] (PMID 20471953)
- 8-(4-chlorophenylthio)guanosine 3',5'-cyclic monophosphorothioate inhibits the reaction [8-((4-chlorophenyl)thio)cyclic-3',5'-GMP results in increased expression of PPARG protein] (PMID 20471953)

Effects on cell and tissue processes:
- 8-((4-chlorophenyl)thio)cyclic-3',5'-GMP results in increased adipose tissue development, in 3T3-L1 Cells (PMID 20471953)
- 8-(4-chlorophenylthio)guanosine 3',5'-cyclic monophosphorothioate inhibits the reaction [8-((4-chlorophenyl)thio)cyclic-3',5'-GMP results in increased adipose tissue development], in 3T3-L1 Cells (PMID 20471953)
